Inhibition of the calcineurin-NFATc pathway at multiple levels
Novel inhibitors of the calcineurin/NFATc hub - alternatives to CsA and FK506?. Matthias Sieber, et al. Cell Commun Signal. 2009;7:25-25. PMC2774854, F2

Inhibition of the calcineurin-NFATc pathway at multiple levels. Upon receptor induced Ca2+ entry into the cell, calmodulin (CaM) and calcineurin B (CaNB) bind Ca2+ ions and activate calcineurin by inducing a conformational switch of the subunit A (CaNA). Activated calcineurin binds NFATc via the PxIxIT and the LxVP motifs of NFATc and subsequently dephosphorylates the transcription factor. Dephosphorylated NFATc exposes its nuclear localization sequence (NLS) and is therefore shuttled into the nucleus, where it binds to the appropriate DNA sequences. NFATc exerts its transactivation effects often in combination with another transcription factor (TF). NFATc is deactivated by rephosphorylation and subsequent translocation into the cytosol. Different steps in this pathway are targeted by certain compounds to finally suppress NFATc-dependent gene expression. A selection of the most important and best characterized inhibitors of calcineurin-NFATc signalling is shown (in red) at their point of interference. AID: autoinhibitory domain of calcineurin A; TCR: T cell receptor.
